VEGF signaling pathways
Recent advances of novel targeted therapy in non-small cell lung cancer. Jed A Katzel, et al. J Hematol Oncol. 2009;2:2-2. PMC2637898, F4

VEGF signaling pathways. Binding specificity of various vascular endothelial growth factor (VEGF) family members and their receptors. The VEGF family consists of seven ligands derived from distinct genes (VEGF-A, -B, -C, -D, and -E, placenta growth factor [PIGF] -1 and -2). VEGF family members have specific binding affinities to VEGF receptor (VEGFR) -1, VEGFR-2 and BEGFR-3 tyrosine kinase receptors as shown. In addition, neuropilin (NRP)-1 and NRP-2 are co-receptors for specific isoforms of VEGF family members and increase binding affinity of these ligands to their respective receptors. Used with permission from: Hicklin DJ, Ellis LM. Role of the vascular endothelial growth factor pathway in tumor growth and angiogenesis. J Clin Oncol 2005; 23: 1011–27.

Possible Homo sapiens genes, matched automatically to the figure's text: VEGFC, NRP1, NRP2
